Subunit: STIP1
Organism: Homo sapiens

Complexes listed under this subunit:
STIP1 x2 [PDB; PDB:1elw]
STIP1, Q9H2A1 [PDB; PDB:1elr]